EC 1.11.1.14: lignin peroxidase (BRENDA) (part 3 of 4)

Taboada-Puig, R.; Lu-Chau, T.A.; Moreira, M.T.; Feijoo, G.; Lema, J.M. Activation of Kraft lignin by an enzymatic treatment with a versatile peroxidase from Bjerkandera sp. R1 (2013), Appl. Biochem. Biotechnol., 169, 1262-1278.
Organisms: Bjerkandera sp., Bjerkandera sp. R1
Substrates and products: lignin + H2O2 -> ? + H2O (substrate Kraft lignin. The highest production of radicals with minimal loss of activity, is obtained by using an enzyme dose of 15 U/g, with a continuous addition of H2O2 during 1 h. Enzymatically generated Mn(III)-malonate is able to activate lignin) [Bjerkandera sp., Bjerkandera sp. R1]
Source tissue: culture medium [Bjerkandera sp.]
Application: analysis (evaluation of the effect of enzyme dosage, incubation time, and H2O2 addition profile on lignin activation by quantifying the phenoxy radicals formed using electron paramagnetic resonance spectroscopy. At optimal conditions, i.e. dose of 15 /g and continuous addition of H2O2, the content of phenoxy radicals is doubled as compared with an untreated control) [Bjerkandera sp.]; synthesis (evaluation of the effect of enzyme dosage, incubation time, and H2O2 addition profile on lignin activation by quantifying the phenoxy radicals formed using electron paramagnetic resonance spectroscopy. At optimal conditions, i.e. dose of 15 /g and continuous addition of H2O2, the content of phenoxy radicals is doubled as compared with an untreated control) [Bjerkandera sp.]

Sharma, J.; Yadav, M.; Singh, N.; Yadav, K. Purification and characterisation of lignin peroxidase from Pycnoporus sanguineus MTCC-137 (2011), Appl. Biochem. Microbiol., 47, 532-537.
Organisms: Trametes sanguinea, Trametes sanguinea MTCC-137
Substrates and products: veratryl alcohol + H2O2 -> 3,4-dimethoxybenzaldehyde + H2O [Trametes sanguinea, Trametes sanguinea MTCC-137]
KM: 0.061 mM for veratryl alcohol (pH 2.5, 25°C) [Trametes sanguinea]; 0.071 mM for H2O2 (pH 2.5, 25°C) [Trametes sanguinea]
kcat: 2.13 s-1 for H2O2 (pH 2.5, 25°C) [Trametes sanguinea]; 2.13 s-1 for veratryl alcohol (pH 2.5, 25°C) [Trametes sanguinea]
kcat/KM: 30 mM-1 s-1 for H2O2 (pH 2.5, 25°C) [Trametes sanguinea]; 35 mM-1 s-1 for veratryl alcohol (pH 2.5, 25°C) [Trametes sanguinea]
Source tissue: culture medium (maximum secretion is found in presence of saw dust) [Trametes sanguinea]
Subunits: x * 40000, SDS-PAGE [Trametes sanguinea]
Molecular weight: 40000 Da (x * 40000, SDS-PAGE) [Trametes sanguinea]
pH optimum: 2.5 [Trametes sanguinea]
Temperature optimum: 25 °C [Trametes sanguinea]

Yadav, M.; Singh, S.; Yadava, S. Purification, characterisation and coal depolymerisation activity of lignin peroxidase from Lenzitus betulina MTCC-1183 (2012), Appl. Biochem. Microbiol., 48, 583-589.
Organisms: Lenzites betulinus, Lenzites betulinus MTCC-1183
Substrates and products: humic acid + H2O2 -> ? + H2O (product: purified enzyme depolymerises humic acid as a model of coal in presence of H2O2) [Lenzites betulinus, Lenzites betulinus MTCC-1183]; veratryl alcohol + H2O2 -> 3,4-dimethoxybenzaldehyde + H2O [Lenzites betulinus, Lenzites betulinus MTCC-1183]
KM: 0.054 mM for veratryl alcohol (pH 2.5, 25°C) [Lenzites betulinus]; 0.081 mM for H2O2 (pH 2.5, 25°C) [Lenzites betulinus]
kcat: 2.3 s-1 for veratryl alcohol (pH 2.5, 25°C) [Lenzites betulinus]
Specific activity: 29.58 µmol/min/mg (pH 2.5, 25°C) [Lenzites betulinus]
Source tissue: culture medium [Lenzites betulinus]
Subunits: x * 43000, SDS-PAGE [Lenzites betulinus]
Molecular weight: 43000 Da (x * 43000, SDS-PAGE) [Lenzites betulinus]
pH optimum: 2.4 [Lenzites betulinus]
Temperature optimum: 22 °C [Lenzites betulinus]

Ahmad, M.; Roberts, J.N.; Hardiman, E.M.; Singh, R.; Eltis, L.D.; Bugg, T.D. Identification of DypB from Rhodococcus jostii RHA1 as a lignin peroxidase (2011), Biochemistry, 50, 5096-5107.
Organisms: Rhodococcus jostii
Protein: RHA1_ro02407 (Q0SE24)
Natural substrates and products: additional information; comment, then products: enzyme DypB has a significant role in lignin degradation in RHA1, is able to oxidize both polymeric lignin and a lignin model compound, and appears to have both Mn(II) and lignin oxidation sites (not stated)
Substrates and products: 1-(4-hydroxy-3-methoxyphenyl)-2-(2-methoxyphenoxy)propane-1,3-diol + H2O2 -> vanillin + hydroxyacetaldehyde + guaiacol Calpha-Cbeta bond cleavage of substrate takes place. This reaction is inhibited by addition of diaphorase, consistent with a radical mechanism for C-C bond cleavage; 2,2'-azinobis(3-ethylbenzthiazoline-6-sulfonic acid) + H2O2 -> ? + H2O; lignin + H2O2 substrate is Kraft lignin; products: ? + H2O; lignocellulose + H2O2 substrate is wheat straw lignocellulose; products: ? + H2O; enzyme DypB has a significant role in lignin degradation in RHA1, is able to oxidize both polymeric lignin and a lignin model compound, and appears to have both Mn(II) and lignin oxidation sites; products: (not stated)
Metals and ions: Mn2+ 1 mM, 5.4fold activation in assay with lignin. Presence of Mn2+ is required, Km value is 8.4 mM, and data are not consistent with DypB acting as a Mn peroxidase. Breakdown of wheat straw lignocellulose by recombinant enzyme is observed over 24-48 h in the presence of 1 mM MnCl2
Function: physiological function wild-type Rhodococcus jostii RHA1 shows hydrogen peroxide-dependent activity, whereas the DypB knockout strain shows no observable activity in the presence or absence of hydrogen peroxide and a significant decrease in activity compared to that of the wild-type strain Rhodococcus jostii
Cloning: expression in Escherichia coli
Names used: DypB
pH Optimum: 3.6 substrate 2,2'-azinobis(3-ethylbenzthiazoline-6-sulfonic acid)

Ertan, H.; Siddiqui, K.S.; Muenchhoff, J.; Charlton, T.; Cavicchioli, R. Kinetic and thermodynamic characterization of the functional properties of a hybrid versatile peroxidase using isothermal titration calorimetry: Insight into manganese peroxidase activation and lignin peroxidase inhibition (2012), Biochimie, 94, 1221-1231.
Organisms: Bjerkandera adusta
Substrates and products: 3-methyl-2-benzothiazolinone hydrazone + H2O2 -> ? + H2O (enzyme has several substrate binding sites for 3-methyl-2-benzothiazolinone hydrazone, in addition to low and high affinity binding sites for Mn2+); methylene blue + H2O2 -> ? + H2O; manganese peroxidase activity is more efficient than lignin peroxidase activity, with activity increasing with increasing concentrations of Mn2+ due to a second metal binding site involved in homotropic substrate Mn2+ activation. The activation of maganese peroxidase is also accompanied by a decrease in both activation energy and substrate Mn2+ affinity
Metals and ions: Mn2+ (activity of manganese peroxidase progressively increases with concentration of Mn2+ to a maximum at about 1.8 mM, with a corresponding decrease in lignin peroxidase activity to less than 10%)
KM: 0.013 mM for methylene blue (lignine peroxidas activity, pH 3.5, 25°C)
kcat: 0.18 s-1 for methylene blue (lignin peroxidase activity, pH 3.5, 25°C)
pH optimum: 3-3.5 (lignin peroxidase activity in absence of Mn2+)
Temperature optimum: 40 °C (lignin peroxidase activity in absence of Mn2+)

Asgher, M.; Iqbal, H.M.; Irshad, M. Characterization of purified and xerogel immobilized novel lignin peroxidase produced from Trametes versicolor IBL-04 using solid state medium of corncobs (2012), BMC Biotechnol., 12, 46.
Organisms: Trametes versicolor, Trametes versicolor IBL-04
Substrates and products: veratryl alcohol + H2O2 -> 3,4-dimethoxybenzaldehyde + H2O [Trametes versicolor, Trametes versicolor IBL-04]
Metals and ions: Cu2+ (1 mM, slight stimulation) [Trametes versicolor]; Fe2+ (1 mM, slight stimulation) [Trametes versicolor]
Inhibitors (-): Ag+ (1 mM, about 80% inhibition of native enzyme, about 15% inhibition of enzyme immobilized in xerogel matrix of trimethoxysilane and proplytetramethoxysilane) [Trametes versicolor]; EDTA (1 mM, about 75% inhibition of native enzyme, about 20% inhibition of enzyme immobilized in xerogel matrix of trimethoxysilane and proplytetramethoxysilane) [Trametes versicolor]; L-cysteine (1 mM, complete inhibition of native enzyme, about 30% inhibition of enzyme immobilized in xerogel matrix of trimethoxysilane and proplytetramethoxysilane) [Trametes versicolor]
KM: 0.07 mM for veratryl alcohol (native enzyme, 25°C, pH 6.0) [Trametes versicolor]; 0.588 mM for veratryl alcohol (enzyme immobilized in xerogel matrix of trimethoxysilane and proplytetramethoxysilane, 25°C, pH 5.0) [Trametes versicolor]
Specific activity: 553 µmol/min/mg (pH 6.0, 25°C) [Trametes versicolor]
Subunits: monomer (1 * 30000, SDS-PAGE) [Trametes versicolor]
Molecular weight: 30000 Da (PAGE) [Trametes versicolor]
pH optimum: 5 (enzyme immobilized in xerogel matrix of trimethoxysilane and proplytetramethoxysilane) [Trametes versicolor]; 6 (native enzyme) [Trametes versicolor]
Temperature optimum: 60 °C (native enzyme) [Trametes versicolor]; 80 °C (enzyme immobilized in xerogel matrix of trimethoxysilane and proplytetramethoxysilane) [Trametes versicolor]
pH stability: 3-6 (native enzyme, stable for 1 h, enzyme immobilized in xerogel matrix of trimethoxysilane and proplytetramethoxysilane, stable for 24 h) [Trametes versicolor]
Application: synthesis (immobilization of enzyme by entrapping in xerogel matrix of trimethoxysilane and proplytetramethoxysilane to maximum immobilization efficiency of 88.6%. The free and immobilized enzymes have optimum pH values of 6 and 5 while optimum temperatures are 60°C and 80°C, respectively. Immobilization enhances the activity and thermo-stability potential significantly and immobilized enzyme remains stable over broad pH and temperature range) [Trametes versicolor]
Names used: LIP [Trametes versicolor]

Tuisel, H.; Sinclair, R.; Bumpus, J.A.; Ashbaugh, W.; Brock, B.J.; Aust, S.D. Lignin peroxidase H2 from Phanerochaete chrysosporium purification, characterization and stability to temperature and pH (1990), Arch. Biochem. Biophys., 279, 158-166 .
Organisms: Phanerodontia chrysosporium
Protein: GLG4 (P11542)
Substrates and products: veratryl alcohol + H2O2 -> veratraldehyde + H2O
Inhibitors (-): 3-Amino-1,2,4-triazole; azide; cyanide; EDTA; H2O2 (incubation of lignin peroxidase H2 with excess H2O2 in the absence of another reducing substrate results in partial and irreversible inactivation of the enzyme); not inhibitory: chloride
KM: 0.009 mM for H2O2 (pH 4.5, 25°C); 0.047 mM for H2O2 (pH 3.5, 25°C); 0.091 mM for H2O2 (pH 2.5, 25°C); 0.132 mM for veratryl alcohol (pH 4.5, 25°C); 0.167 mM for veratryl alcohol (pH 3.5, 25°C); 0.21 mM for veratryl alcohol (pH 2.5, 25°C)
Subunits: x * 38500, SDS-PAGE
pH optimum: 2.5 (substrate veratryl alcohol, 25°C); 3 (substrate veratryl alcohol, 35°C); 3.5 (substrate veratryl alcohol, 45°C)
Temperature optimum: 25 °C (substrate veratryl alcohol, pH 2.5); 45 °C (substrate veratryl alcohol, pH 3.5); 45-60 °C (substrate veratryl alcohol, pH 4.5)
pI: 4.3 (isoelectric focusing)
pH stability: 4-7.5
Thermal stability: 40 °C (21 h, pH 4.0-6.5, 80% residual activity); 50 °C (stable for 48 h up to 50°C); 60 °C (6 h, complete loss of activity); 70 °C (min, complete loss of activity)
Names used: Glg4; ligninase H2

Rekik, H.; Nadia, Z.J.; Bejar, W.; Kourdali, S.; Belhoul, M.; Hmidi, M.; Benkiar, A.; Badis, A.; Sallem, N.; Bejar, S.; Jaouadi, B. Characterization of a purified decolorizing detergent-stable peroxidase from Streptomyces griseosporeus SN9 (2015), Int. J. Biol. Macromol., 73, 253-263 .
Organisms: Streptomyces griseosporeus, Streptomyces griseosporeus SN9
Substrates and products: 2 guaiacol + H2O2 -> 3,3'-dimethoxy-4,4'-biphenylquinone + H2O (27% of the activity with 2,4-dichlorophenol) [Streptomyces griseosporeus, Streptomyces griseosporeus SN9]; 2,2'-azinobis(3-ethylbenzthiazoline-6-sulfonic acid) + H2O2 -> ? + H2O (92% of the activity with 2,4-dichlorophenol) [Streptomyces griseosporeus, Streptomyces griseosporeus SN9]; 2,4,6-trichlorophenol + H2O2 -> ? + H2O (63% of the activity with 2,4-dichlorophenol) [Streptomyces griseosporeus, Streptomyces griseosporeus SN9]; 2,4-dichlorophenol + H2O2 -> ? + H2O (best substrate) [Streptomyces griseosporeus]; 4-chlorophenol + H2O2 -> ? + H2O (45% of the activity with 2,4-dichlorophenol) [Streptomyces griseosporeus]; humic acid + H2O2 -> ? + H2O [Streptomyces griseosporeus, Streptomyces griseosporeus SN9]; o-dianisidine + H2O2 -> ? + H2O (76% of the activity with 2,4-dichlorophenol) [Streptomyces griseosporeus, Streptomyces griseosporeus SN9]
Cofactors: heme (spectrum shows a heme peak at 409 nm) [Streptomyces griseosporeus]
Activators (+): sodium carbonate (50 mM, 125% of initial activity) [Streptomyces griseosporeus]; tetraacetylethylenediamine (25 mM, 121% of initial activity) [Streptomyces griseosporeus]; Triton X-100 (5% w/v, 123% of initial activity) [Streptomyces griseosporeus]
Inhibitors (-): SDS (1% w/v, 72% residual activity) [Streptomyces griseosporeus]; sodium perborate (5% w/v, 71% residual activity) [Streptomyces griseosporeus]; Urea (1% w/v, 85% residual activity) [Streptomyces griseosporeus]
KM: 0.11 mM for 2,4-Dichlorophenol (pH 8.5, 60°C) [Streptomyces griseosporeus]; 0.46 mM for o-Dianisidine (pH 8.5, 60°C) [Streptomyces griseosporeus]
kcat: 0.06 s-1 for 2,4-Dichlorophenol (pH 8.5, 60°C) [Streptomyces griseosporeus]; 1.16 s-1 for o-Dianisidine (pH 8.5, 60°C) [Streptomyces griseosporeus]
kcat/KM: 0.57 mM-1 s-1 for 2,4-Dichlorophenol (pH 8.5, 60°C) [Streptomyces griseosporeus]; 2.53 mM-1 s-1 for o-Dianisidine (pH 8.5, 60°C) [Streptomyces griseosporeus]
Specific activity: 5.75 µmol/min/mg (substrate 2,4-dichlorophenol, pH 8.5, temperature not specified in the publication) [Streptomyces griseosporeus]
Localisation: extracellular [Streptomyces griseosporeus]
Subunits: x * 43000, SDS-PAGE [Streptomyces griseosporeus]
pH optimum: 8.5 [Streptomyces griseosporeus]
Temperature optimum: 60 °C [Streptomyces griseosporeus]
Purification: purification from culture supernatant [Streptomyces griseosporeus]
Application: degradation (enzyme shows marked dye-decolorization efficiency and stability toward denaturing, oxidizing, and bleaching agents, and compatibility with EcoVax and Dipex as laundry detergents for 48 h at 40°C) [Streptomyces griseosporeus]

Min, K.; Yum, T.; Kim, J.; Woo, H.M.; Kim, Y.; Sang, B.I.; Yoo, Y.J.; Kim, Y.H.; Um, Y. Perspectives for biocatalytic lignin utilization cleaving 4-O-5 and Calpha-Cbeta bonds in dimeric lignin model compounds catalyzed by a promiscuous activity of tyrosinase (2017), Biotechnol. Biofuels, 10, 212 .
Organisms: Agaricus bisporus, Phanerodontia chrysosporium
Natural substrates and products: tyrosinase (EC 1.14.18.1) has a promiscuous activity for oxidizing the lignin-related nonphenolic substrate veratryl alcohol, catalyzing the reaction of heme-containing lignin peroxidase, LiP, EC 1.11.1.14. Tyrosinase exhibits a broad substrate specificity for various phenolic compounds [Agaricus bisporus]; veratryl alcohol + H2O2 -> veratraldehyde + H2O [Agaricus bisporus, Phanerodontia chrysosporium]
Substrates and products: 4-phenoxyphenol + H2O2 -> phenol + 1,4-benzoquinone (cleavage of 4-O-5 bond in 4-phenoxyphenol by the catalytic promiscuity of tyrosinase) [Agaricus bisporus]; guaiacyl glycerol-beta-guaiacyl ether + H2O2 -> vanillin + guaiacol + 2-hydroxyacetaldehyde + H2O (a dimeric lignin model compound, derivatization with tetramethylsilane is carried out to analyze guaiacyl glycerol-beta-guaiacyl ether, GGE. The catalytic promiscuity of tyrosinase seemed to cleave the Calpha-Cbeta bond in GGE, yielding vanillin and possibly an unstable o-(2-hydroxyethyl)guaiacol radical. The unstable o-(2-hydroxyethyl)guaiacol radical might be further catalyzed to guaiacol and 2-hydroxyacetaldehyde by the tyrosinase, and then guaiacol might be polymerized to an unidentified product) [Agaricus bisporus]
Cofactors: heme [Phanerodontia chrysosporium]
KM: comparison of kinetic parameters of tyrosinase (EC 1.14.18.1) and lignin peroxidase (EC 1.11.1.14) (LiP) using veratryl alcohol as the substrate, overview [Agaricus bisporus, Phanerodontia chrysosporium]; 0.31 mM for veratryl alcohol (pH 6.5, 30°C) [Agaricus bisporus]; 3.54 mM for veratryl alcohol (pH 6.5, 30°C) [Phanerodontia chrysosporium]
kcat: 0.12 s-1 for veratryl alcohol (pH 6.5, 30°C) [Agaricus bisporus]; 13.72 s-1 for veratryl alcohol (pH 6.5, 30°C) [Phanerodontia chrysosporium]
kcat/KM: 0.39 mM-1 s-1 for veratryl alcohol (pH 6.5, 30°C) [Agaricus bisporus]; 3.88 mM-1 s-1 for veratryl alcohol (pH 6.5, 30°C) [Phanerodontia chrysosporium]
Specific activity: 0.0525 µmol/min/mg (substrate veratryl alcohol, pH 6.5, 30°C) [Agaricus bisporus]; 0.77 µmol/min/mg (substrate 4-phenoxyphenol, pH 6.5, 30°C) [Agaricus bisporus]
Function: physiological function (the promiscuous activity of tyrosinase not only oxidizes veratryl alcohol, a commonly used nonphenolic substrate for assaying ligninolytic activity, to veratraldehyde but also cleaves the 4-O-5 and Calpha-Cbeta bonds in 4-phenoxyphenol and guaiacyl glycerol-beta-guaiacyl ether (GGE) that are dimeric lignin model compounds. The promiscuous activity oxidizes lignin-related high redox potential substrates) [Agaricus bisporus]
Source tissue: commercial preparation [Agaricus bisporus]
pH optimum: 6.5 (assay at) [Agaricus bisporus, Phanerodontia chrysosporium]
Temperature optimum: 30 °C (assay at) [Agaricus bisporus, Phanerodontia chrysosporium]
Application: industry (the enzyme can be used as biocatalytic in delignification (which is emerging owing to its superior selectivity, low energy consumption, and unparalleled sustainability) iIn the biorefinery utilizing lignocellulosic biomasses, lignin decomposition to value-added phenolic derivatives) [Agaricus bisporus, Phanerodontia chrysosporium]
Names used: heme-containing lignin peroxidase [Phanerodontia chrysosporium]; heme-containing peroxidase [Phanerodontia chrysosporium]; LIP [Phanerodontia chrysosporium]; mushroom tyrosinase [Agaricus bisporus]

Vignali, E.; Tonin, F.; Pollegioni, L.; Rosini, E. Characterization and use of a bacterial lignin peroxidase with an improved manganese-oxidative activity (2018), Appl. Microbiol. Biotechnol., 102, 10579-10588 .
Organisms: Rhodococcus jostii
Protein: RHA1_ro02407 (Q0SE24)
Substrates and products: 1-phenyl-1,2-ethandiol + H2O2 substrate of N246A mutant enzyme; products: ? + 2 H2O; 1-phenyl-1-propanol + H2O2 substrate of N246A mutant enzyme; products: ? + 2 H2O; 1-phenyl-2-propanol + H2O2 substrate of N246A mutant enzyme; products: ? + 2 H2O; 1-phenylethanol + H2O2 substrate of N246A mutant enzyme; products: ? + 2 H2O; 2 Mn(II) + 2 H+ + H2O2 activity of EC 1.11.1.13; products: 2 Mn(III) + 2 H2O; 2,2'-azino-bis(3-ethylbenzothiazoline-6-sulfonic acid) + 2 H+ + H2O2 -> oxidized 2,2'-azino-bis(3-ethylbenzothiazoline-6-sulfonic acid) + 2 H2O; 2,6-dimethoxyphenol + 2 H+ + H2O2 -> oxidized 2,6-dimethoxyphenol + 2 H2O; Azure B + 2 H+ + H2O2 dye decolorization, substrate of N246A mutant enzyme; products: oxidized Azure B + 2 H2O; guaiacylglycerol-beta-guaiacyl ether + H2O2 GGE, substrate of mutant enzyme N246A; products: glycerol + guaiacol + 2 H2O; enzyme DypB degrades solvent-obtained fractions of a Kraft lignin. The recombinant mutant enzyme Rh_DypB shows a classical peroxidase activity which is significantly increased by adding Mn2+ ions, kinetic parameters for H2O2, Mn2+, ABTS, and 2,6-DMP are determined. The enzyme shows broad dye-decolorization activity, especially in the presence of Mn2+, oxidizes various aromatic monomers from lignin, and cleaves the guaiacylglycerol-beta-guaiacyl ether (GGE), i.e., the Calpha-Cbeta bond of the dimeric lignin model molecule of beta-O-4 linkages. Under optimized conditions, 2 mM GGE is fully cleaved by recombinant Rh_DypB, generating guaiacol in only 10 min, at a rate of 12.5 micromol/min/mg enzyme. Screening of oxidation activity on monomeric lignin model compounds, overview ? Reactive Black 5 + 2 H+ + H2O2 dye decolorization, substrate of N246A mutant enzyme; products: oxidized Reactive Black 5 + 2 H2O; remazol brilliant blue R + H2O2 substrate of N246A mutant enzyme; products: oxidized remazol brilliant blue R + 2 H2O; veratryl alcohol + H2O2 substrate of N246A mutant enzyme; products: 3,4-dimethoxybenzoic acid + 2 H2O
Metals and ions: Mn2+ activates; NaCl activates 2 fold at 1 M, pH 5.0, 25°C
Inhibitors (-): DMSO 50% inhibition at 20%, 90% inhibition at 30%, pH 5.0, 25°C; Tween-80 80% inhibition at 5%, pH 5.0, 25°C
Variants: N246A site-directed mutagenesis, mutant Rh_DypB
Subunits: More determination of the secondary structure of the N246A variant with alpha-helix and beta-strand content of about 29% and about 19%, respectively
Temperature optimum: 55 recombinant enzyme, in absense of Mn2+; 65 recombinant enzyme, in presense of Mn2+
pH stability: 6 7 recombinant enzyme, stable at
Cloning: design of a synthetic gene encoding the N246A variant of DypB from Rhodococcus jostii strain RHA1 (Rh_DypB) is designed by back translation of the protein sequence, recombinant overexpression of His-tagged N246A mutant enzyme in Escherichia coli strain BL21(DE3), the enzyme is fully produced as folded holoenzyme, thus without the need for a further reconstitution step Rhodococcus jostii
Purification: recombinant His-tagged N246A mutant enzyme from Escherichia coli strain BL21(DE3) by nickel affinity chromatography and gel filtration
Application: peroxidases are well-known biocatalysts produced by all organisms, especially microorganisms, and used in a number of biotechnological applications
Names used: bacterial lignin peroxidase; DypB; More see also EC 1.11.1.16, cf. EC 1.11.1.19
KM (mM): Michaelis-Menten kinetics by mutant enzyme N246A; 0.03 H2O2 pH 5.0, 25°C, recombinant enzyme mutant N246A, in presence of 50 mM 2,2'-azino-bis(3-ethylbenzothiazoline-6-sulfonic acid); 0.04 H2O2 pH 5.0, 25°C, recombinant enzyme mutant N246A, in presence of 50 mM 2,2'-azino-bis(3-ethylbenzothiazoline-6-sulfonic acid) and 2 mM Mn2+; 3.1 Mn(II) pH 5.0, 25°C, recombinant enzyme mutant N246A, in presence of 0.3 mM H2O2; 11.2 Mn(II) pH 5.0, 25°C, recombinant enzyme mutant N246A, in presence of 1.5 mM H2O2; 14.9 2,2'-azino-bis(3-ethylbenzothiazoline-6-sulfonic acid) pH 5.0, 25°C, recombinant enzyme mutant N246A, in presence of 1.5 mM H2O2; 15.6 2,2'-azino-bis(3-ethylbenzothiazoline-6-sulfonic acid) pH 5.0, 25°C, recombinant enzyme mutant N246A, in presence of 0.3 mM H2O2; 17.5 2,6-dimethoxyphenol pH 5.0, 25°C, recombinant enzyme mutant N246A, in presence of 0.3 mM H2O2; 29.5 2,6-dimethoxyphenol pH 5.0, 25°C, recombinant enzyme mutant N246A, in presence of 1.5 mM H2O2
Temperature Range [°C]: 3 9 recombinant enzyme, activity range, in absense of Mn2+; 47 recombinant enzyme, activity range, in presense of Mn2+
Temperature Stability [°C]: 25 37 the recombinant enzyme maintains a large part of the starting activity following incubation for 24 h in this temperature range; 63 65 the recombinant enzyme shows a good thermostability with a melting temperature of 63-65°C
kcat (1/s): 0.45 2,6-dimethoxyphenol pH 5.0, 25°C, recombinant enzyme mutant N246A, in presence of 1.5 mM H2O2; 0.5 2,6-dimethoxyphenol pH 5.0, 25°C, recombinant enzyme mutant N246A, in presence of 0.3 mM H2O2; 12.6 2,2'-azino-bis(3-ethylbenzothiazoline-6-sulfonic acid) pH 5.0, 25°C, recombinant enzyme mutant N246A, in presence of 1.5 mM H2O2; 15.4 2,2'-azino-bis(3-ethylbenzothiazoline-6-sulfonic acid) pH 5.0, 25°C, recombinant enzyme mutant N246A, in presence of 0.3 mM H2O2; 19 Mn(II) pH 5.0, 25°C, recombinant enzyme mutant N246A, in presence of 1.5 mM H2O2; 21.3 H2O2 pH 5.0, 25°C, recombinant enzyme mutant N246A, in presence of 50 mM 2,2'-azino-bis(3-ethylbenzothiazoline-6-sulfonic acid); 21.4 Mn(II) pH 5.0, 25°C, recombinant enzyme mutant N246A, in presence of 0.3 mM H2O2; 34 H2O2 pH 5.0, 25°C, recombinant enzyme mutant N246A, in presence of 50 mM 2,2'-azino-bis(3-ethylbenzothiazoline-6-sulfonic acid) and 2 mM Mn2+
pH Optimum: 4 recombinant enzyme, in absense of Mn2+; 6 recombinant enzyme, in presense of Mn2+
kcat/KM (1/mM/s): 0.015 2,6-dimethoxyphenol pH 5.0, 25°C, recombinant enzyme mutant N246A, in presence of 1.5 mM H2O2; 0.29 2,6-dimethoxyphenol pH 5.0, 25°C, recombinant enzyme mutant N246A, in presence of 0.3 mM H2O2; 0.85 2,2'-azino-bis(3-ethylbenzothiazoline-6-sulfonic acid) pH 5.0, 25°C, recombinant enzyme mutant N246A, in presence of 1.5 mM H2O2; 0.99 2,2'-azino-bis(3-ethylbenzothiazoline-6-sulfonic acid) pH 5.0, 25°C, recombinant enzyme mutant N246A, in presence of 0.3 mM H2O2; 1.7 Mn(II) pH 5.0, 25°C, recombinant enzyme mutant N246A, in presence of 1.5 mM H2O2; 6.9 Mn(II) pH 5.0, 25°C, recombinant enzyme mutant N246A, in presence of 0.3 mM H2O2; 710 H2O2 pH 5.0, 25°C, recombinant enzyme mutant N246A, in presence of 50 mM 2,2'-azino-bis(3-ethylbenzothiazoline-6-sulfonic acid); 850 H2O2 pH 5.0, 25°C, recombinant enzyme mutant N246A, in presence of 50 mM 2,2'-azino-bis(3-ethylbenzothiazoline-6-sulfonic acid) and 2 mM Mn2+

Kiran, M.R.; Rathour, R.K.; Bhatia, R.K.; Rana, D.S.; Bhatt, A.K.; Thakur, N. Fabrication of thermostable and reusable nanobiocatalyst for dye decolourization by immobilization of lignin peroxidase on graphene oxide functionalized MnFe2O4 superparamagnetic nanoparticles (2020), Biores. Technol., 317, 124020 .
Organisms: Pseudomonas fluorescens, Pseudomonas fluorescens LiP-RL5
Substrates and products: 2 veratryl alcohol + H2O2 -> 2 veratryl aldehyde + 2 H2O [Pseudomonas fluorescens, Pseudomonas fluorescens LiP-RL5]; bromophenol blue + H2O2 -> ? (decolorization of a textile dye) [Pseudomonas fluorescens, Pseudomonas fluorescens LiP-RL5]; coomassie brilliant blue + H2O2 -> ? (decolorization of a textile dye) [Pseudomonas fluorescens, Pseudomonas fluorescens LiP-RL5]; methylene blue + H2O2 -> ? (decolorization of a textile dye) [Pseudomonas fluorescens, Pseudomonas fluorescens LiP-RL5]; nigrosine + H2O2 -> ? (decolorization of a textile dye) [Pseudomonas fluorescens, Pseudomonas fluorescens LiP-RL5]
Cofactors: heme [Pseudomonas fluorescens]
Metals and ions: Ag+ [Pseudomonas fluorescens]; Ca2+ [Pseudomonas fluorescens]; Cd2+ [Pseudomonas fluorescens]; Fe3+ [Pseudomonas fluorescens]; Hg2+ [Pseudomonas fluorescens]; K+ [Pseudomonas fluorescens]; Mg2+ [Pseudomonas fluorescens]; Mn2+ [Pseudomonas fluorescens]; Na+ [Pseudomonas fluorescens]; NH4+ [Pseudomonas fluorescens]
Specific activity: 13.79 µmol/min/mg (partially purified enzyme, pH 5.5, 30°C) [Pseudomonas fluorescens]
Localisation: extracellular [Pseudomonas fluorescens]
Variants: partially purified lignin peroxidase (LiP) from Pseudomonas fluorescens strain LiP-RL5 is immobilized on graphene oxide functionalized MnFe2O4 nanoparticles (10 nm, synthesized by sol-gel auto-combustion) to fabricate a new hyperactive and thermostable nanobiocatalyst, immobilization method evaluation, overview. Immobilized LiP is quite stable at 50°C with the half-life of 14 h and shows higher tolerance towards various metal ions and solvents than free LiP. Immobilized LiP retains 50% of enzyme activity even after nine consecutive runs. When tested against various textile dyes, the immobilized LiP is effective with higher dye decolourization efficiency (up to 88%) within 1 h of incubation at 30°C [Pseudomonas fluorescens]
pH optimum: 5.5 (assay at) [Pseudomonas fluorescens]
Temperature optimum: 30 °C (assay at) [Pseudomonas fluorescens]
Purification: native extracellular enzyme partially by ammonium sulfate fractionation and dialysis [Pseudomonas fluorescens]
Names used: LIP [Pseudomonas fluorescens]

Vandana, T.; Kumar, S.; Swaraj, S.; Manpal, S. Purification, characterization, and biodelignification potential of lignin peroxidase from immobilized Phanerochaete chrysosporium (2019), BioResources, 14, 5380-5399 .
Organisms: Phanerodontia chrysosporium
Natural substrates and products: 2 veratryl alcohol + H2O2 -> 2 veratryl aldehyde + 2 H2O
Substrates and products: 2 veratryl alcohol + H2O2 -> 2 veratryl aldehyde + 2 H2O; catechol + H2O2 -> ? + 2 H2O; dimethoxyphenol + H2O2 -> ? + 2 H2O; guaiacol + H2O2 -> ? + 2 H2O; lignin peroxidase is an extracellular hemeprotein that is H2O2-dependent, with an unusually high redox potential and low optimum pH. It is capable of oxidizing a variety of reducing substrates, including polymeric substrates. It has the distinction of being able to oxidize methoxylated aromatic rings without a free phenolic group, which generates cation radicals that can react further by a variety of pathways, including ring opening, demethylation, and phenol dimerization. In contrast with laccases, LiP does not require mediators to degrade high redox-potential compounds, but it needs H2O2 to initiate catalysis. Substrate specificity, no or poor activity with ferulic acid, vanillic acid, diaminobenzidine, and HoBT. Purified LiP obtained from immobilized Phanerochaete chrysosporium completely decolorizes bromophenyl blue, bromothymol blue, and bromocresol green, purified enzyme from immobilized Phanerochaete chrysosporium shows increased dye decolorization efficiency compared to the enzyme from non-immobilized Phanerochaete chrysosporium ? syringaldehyde + H2O2 -> ? + 2 H2O
Cofactors: heme
Metals and ions: Cu2+ activates; Fe2+ activates; Mn2+ activates; Mg2+ and Ca2+ fail to have any effect on the LiP activity; Na+ activates
Activators (+): EDTA; ethanol
Inhibitors (-): 2-mercaptoethanol; Ag+; cysteine; Hg2+; Silver nitrate; Sodium azide; Zn2+
Function: physiological function extracellular enzymes of white-rot fungi play an important role in the deconstruction of lignin in lignocellulosic biomass. Lignin peroxidase plays a role in biodegradation of plant cell wall lignin. LiP may also play a major role in the bio-delignification of lignocellulose in crop residues. Lignin peroxidase is an extracellular hemeprotein that is H2O2-dependent, with an unusually high redox potential and low optimum pH. It is capable of oxidizing a variety of reducing substrates, including polymeric substrates
Localisation: extracellular the enzyme is secreted
Variants: enzyme LiP obtained from a wild isolate of Phanerochaete chrysosporium immobilized on polyurethane foam cubes is purified 21fold using ammonium sulfate precipitation and size exclusion chromatography. The enzyme with a molecular mass of 55 kDa exhibited a considerably higher pH tolerance and thermostability compared with the native enzyme. It shows a strong affinity for the substrate veratryl alcohol and has kinetic constant values of 142.86 micromol and 0.065 mM. inhibited the activity, while ethanol, EDTA, Cu2+, Mn+, Na+, and Fe2+ exhibited induction. Purified LiP completely decolorizes (100%) bromophenyl blue, bromothymol blue, and bromocresol green. The 96% and 72% degradation obtained with phenol and Congo red is also higher compared to crude LiP. Treatment with LiP shows reduction in acid detergent lignin (ADL) as compared to untreated straws, with a maximum of 2.87 units obtained in jowar followed by 2.66 units in paddy straw. The digestibility of all straws increased, the response varying from a maximum of 21.27 units in proso millet to a minimum of 12.32 units obtained in little millet. The enzyme from immobilized organism exhibits an enhanced pH stability compared with the native enzyme obtained in the submerged cultures. It retains over 75% of activity at pH 6.5 for over 15 min
Subunits: x * 55000, SDS-PAGE
Temperature optimum: 30 immobilized enzyme, with veratryl alcohol as the substrate
pH stability: 6.5 immobilized enzyme, retains over 75% of activity at pH 6.5 for over 15 min
Purification: native extracellular enzyme 21fold by immobilization on polyurethane foam cubes, ammonium sulfate fractionation, ultrafiltration, and gel filtration
Names used: LIP
KM (mM): Michalis-Menten kinetics; 0.056 veratryl alcohol pH 5.5, 30°C, purified enzyme from immobilized Phanerochaete chrysosporium; 0.07 veratryl alcohol pH 5.5, 30°C, purified enzyme from free Phanerochaete chrysosporium
Organism: wild isolate
Temperature Range [°C]: 25 40 over 50% of maximal activity within this range, profile overview
Temperature Stability [°C]: 60 80 the purified enzyme exhibits a higher thermostability and retains over 50% of the activity, even after 120 min of incubation at both 60°C and 65°C. Loss of 25% of the activitiy after 120 min at 70°C. 25% activity is maintained after 100 min at both 75°C and 80°C and activity is completely lost after 120 min
pH Optimum: 5.5 purified enzyme from immobilized Phanerochaete chrysosporium, with veratryl alcohol as the substrate
pH Range: 3 10 activity range, purified enzyme from immobilized Phanerochaete chrysosporium, profile overview